TIMELESS+TIPIN
Organism: Homo sapiens
Identifier: complex of Q9BVW5_Q9UNS1

Regulation collected from pathway and interaction resources:
Binding partners, no direction known: RPA1 [SPIKE; PMID 17141802]

Intercellular roles and location: intracellular